1-(9Z-hexadecenoyl)-2-(9Z,12Z,15Z-octadecatrienoyl)-sn-glycero-3-phosphocholine (cpd25132) in ModelSEED biochemistry

formula C42H76NO8P, charge 0, mass 753.0; SMILES CC/C=C\C/C=C\C/C=C\CCCCCCCC(=O)O[C@H](COC(=O)CCCCCCC/C=C\CCCCCC)COP(=O)([O-])OCC[N+](C)(C)C; InChIKey MMUCLZZSNHBNFL-KBTBXKTRSA-N

Synonyms: 1-16:1-2-18:3-phosphatidylcholine; 16:1-18:3-PC; phosphatidylcholine (1-16:1-2-18:3)

MetaCyc CPD-8277

Formed in:
- H2O [inside] + ATP [inside] + 1-(9Z-hexadecenoyl)-2-(9Z,12Z,15Z-octadecatrienoyl)-sn-glycero-3-phosphocholine [inside] => ADP [inside] + Phosphate [inside] + H+ [inside] + 1-(9Z-hexadecenoyl)-2-(9Z,12Z,15Z-octadecatrienoyl)-sn-glycero-3-phosphocholine [outside] (rxn18239, EC 3.6.3.1)